DNAJC5B (Homo sapiens): relations recorded in Comparative Toxicogenomics Database
Gene-to-gene relations here were derived automatically, often by joining two papers through a shared chemical. They need not mean that one gene acts on the other.

DNAJC5B is affected by 4-\{[(5,5,8,8-tetramethyl-5,6,7,8-tetrahydronaphthalen-2-yl)carbonyl]amino\}benzoic acid [PMID 16982809]; CGP 52608 [PMID 28238834]; N(alpha)-methyl-L-tryptophan [PMID 31054353]; Rosiglitazone [PMID 16982809, 25596134]; all-trans-retinoic acid [PMID 33167477]; benzo[a]pyrene [PMID 27901495]; bisphenol A [PMID 31601247]; ethyl methanesulfonate [PMID 23649840]; fonofos [PMID 22847954]; methyl methanesulfonate [PMID 23649840]; naphthoquinone [PMID 23811387]; paracetamol [PMID 26690555]; parathion [PMID 22847954]; propanal [PMID 26079696]; succimer [PMID 26378955]; terbufos [PMID 22847954].
DNAJC5B is in a complex with RORA.